RBKS (Homo sapiens): relations recorded in Comparative Toxicogenomics Database
This database curates links between chemicals and genes. Its gene-to-gene pairs are inferred by rule, often only because both genes are linked to the same chemical, so the cited papers may not show a direct effect.

RBKS is affected by 17beta-estradiol [PMID 23019147]; Aflatoxin B2 alpha [PMID 30157460]; CGP 52608 [PMID 28238834]; N(alpha)-methyl-L-tryptophan [PMID 31054353]; Rosiglitazone [PMID 16982809]; aflatoxin B1 [PMID 19770486, 20106945, 22100608, 27153756]; amiodarone [PMID 19774075]; benzo[a]pyrene [PMID 20106945, 21632981, 22316170, 32234424]; bisphenol A [PMID 30816183, 31121516, 31601247, 32528016]; copper(II) sulfate [PMID 19549813]; cyclosporin A [PMID 19770486, 25562108]; dicrotophos [PMID 28302478]; dinophysistoxin 1 [PMID 28939011]; hydrogen peroxide [PMID 20044591]; isotretinoin [PMID 20436886]; methylmercury chloride [PMID 28001369]; ozone [PMID 35430440]; paracetamol [PMID 21420995, 29067470, 33387578]; quercetin [PMID 21632981]; quercitrin [PMID 25193878]; sunitinib [PMID 31533062]; tris(2-butoxyethyl) phosphate [PMID 29024780]; urethane [PMID 28818685].
RBKS is in a complex with RORA.